Rabgef1 (MGI:MGI:1929459)
GO-CAM causal activity model. Organism: Mus musculus.

Annotated activities:
- Rabgef1 acts causally upstream of or within negative regulation of protein phosphorylation [PMID 16533754]
- Rabgef1 acts causally upstream of or within negative regulation of receptor-mediated endocytosis [PMID 16533754]
- Rabgef1 acts causally upstream of or within regulation of Fc receptor mediated stimulatory signaling pathway [PMID 15235600, PMID 17341663]
- Rabgef1 acts causally upstream of or within negative regulation of mast cell degranulation [PMID 15235600]
- Rabgef1 acts causally upstream of or within negative regulation of mast cell activation [PMID 15235600]
- Rabgef1 acts causally upstream of or within negative regulation of leukocyte migration [PMID 16533754]
- Rabgef1 acts causally upstream of or within negative regulation of inflammatory response [PMID 15235600]
- Rabgef1 acts causally upstream of or within negative regulation of Ras protein signal transduction [PMID 15235600]
- Rabgef1 acts causally upstream of or within negative regulation of Kit signaling pathway [PMID 16533754]
- Rabgef1 acts causally upstream of or within negative regulation of interleukin-6 production [PMID 16533754]
- Rabgef1 has protein binding; input Hras [PMID 15235600]
- Rabgef1 has protein binding; input Rabep1 [PMID 17341663]
- Rabgef1 has ubiquitin protein ligase activity [PMID 17341663]
Other statements:
- Rabgef1 (located in vesicle (part of mast cell; part of bone marrow)) [PMID 17341663]